Complex: Endopeptidase ClpXP complex
Organism: Escherichia coli K-12
Complex Portal accession: CPX-3176
Also called: ClpXP protease complex
Assembly: 26-mer

ATP-dependent serine protease which degrades intracellular unfolded or misfolded proteins.

Properties: clpX assembles into hexameric rings that bind coaxially to the clpP tetradecamer (CPX-3178) forming a barrel-like holoenzyme complex. The six Ile-Gly-Phe loops of a clpX hexamer dock in the hydrophobic pockets located near the outer edge of the apical surface of each clpP heptameric ring. Binding of these hexameric ATPases to the clpP tetradecamer mediates unfolding of substrates in an ATP-dependent manner. The unfolded polypeptide is threaded into the clpP inner chamber through the axial channel and degraded.

Gene Ontology: zinc ion binding (GO:0008270); endopeptidase Clp complex (GO:0009368); ATP-dependent peptidase activity (GO:0004176); serine-type endopeptidase activity (GO:0004252); ATP binding (GO:0005524)

Components:
1. clpP (ATP-dependent Clp protease proteolytic subunit, UniProt P0A6G7), 14 copies
2. clpX (ATP-dependent Clp protease ATP-binding subunit ClpX, UniProt P0A6H1), 12 copies

EC: 3.4.21.92
Evidence: biological system reconstruction evidence based on paralogy evidence used in manual assertion (ECO:0005546)
References: PMID 22595189